IFFO1 immobilizes broken DNA for reparation (Human)
GO-CAM causal activity model. Organism: Homo sapiens.
Gene products: IFFO1, LMNA, XRCC4

Activities:
1. protein-macromolecule adaptor activity, enabled by XRCC4 [mutant phenotype: PMID 31548606]
   input: IFFO1 [PMID 31548606]
   occurs in: site of double-strand break [PMID 31548606]
   part of: DNA double-strand break attachment to nuclear envelope (part of double-strand break repair via nonhomologous end joining) [PMID 31548606]
   directly positively regulates (+) step 2 (IFFO1 cytoskeletal adaptor activity) [direct assay: PMID 31548606]
2. cytoskeletal adaptor activity, enabled by IFFO1 [direct assay: PMID 31548606]
   input: XRCC4 [PMID 31548606]; LMNA [PMID 31548606]
   occurs in: site of double-strand break [PMID 31548606]
   part of: DNA double-strand break attachment to nuclear envelope (part of double-strand break repair via nonhomologous end joining) [PMID 31548606]
   directly positively regulates (+) step 3 (LMNA structural constituent of cytoskeleton) [direct assay: PMID 31548606]
3. structural constituent of cytoskeleton, enabled by LMNA [direct assay, mutant phenotype: PMID 23658700, PMID 31548606]
   occurs in: nuclear lamina [PMID 31548606]
   part of: DNA double-strand break attachment to nuclear envelope (part of double-strand break repair via nonhomologous end joining) [PMID 31548606]